2,2',4,4'-tetrabromodiphenyl ether
Salmo salar, Comparative Toxicogenomics Database, MeSH C511295

2,2',4,4'-tetrabromodiphenyl ether results in increased expression of mRNA:
- CYP1A (PMID 21767471)

Interactions in context:
- [2,2',4,4'-tetrabromodiphenyl ether co-treated with hexabrominated diphenyl ether 153 co-treated with hexabromodiphenyl ether 154] results in increased expression of CYP1A mRNA (PMID 21767471)
- [2,2',4,4'-tetrabromodiphenyl ether co-treated with hexabrominated diphenyl ether 153 co-treated with hexabromodiphenyl ether 154] results in decreased expression of ENO1A mRNA (PMID 21767471)
- [2,2',4,4'-tetrabromodiphenyl ether co-treated with hexabrominated diphenyl ether 153 co-treated with hexabromodiphenyl ether 154] results in increased expression of SERPINB6 mRNA (PMID 21767471)
- [2,2',4,4'-tetrabromodiphenyl ether co-treated with hexabrominated diphenyl ether 153 co-treated with hexabromodiphenyl ether 154] results in increased expression of TNNI1 mRNA (PMID 21767471)
